Thonzylamine (INN)
KEGG drug D08587
Also called: Tonamil (TN)

Properties:
Formula: C16H22N4O
Exact mass: 286.1794
Mol weight: 286.37

Efficacy:
Antiallergic, H1 receptor antagonist

Targets:
HRH1

Pathways of the targets:
Calcium signaling pathway (hsa04020)
Neuroactive ligand-receptor interaction (hsa04080)

Interactions:
Drug interaction

Class:
Anti-allergic agent
DG01557  Histamine receptor antagonist
DG01482  Histamine receptor H1 antagonist

Classification:
Anatomical Therapeutic Chemical (ATC) classification > D DERMATOLOGICALS > D04 ANTIPRURITICS, INCL. ANTIHISTAMINES, ANESTHETICS, ETC. > D04A ANTIPRURITICS, INCL. ANTIHISTAMINES, ANESTHETICS, ETC. > D04AA Antihistamines for topical use > D04AA01 Thonzylamine
Anatomical Therapeutic Chemical (ATC) classification > R RESPIRATORY SYSTEM > R01 NASAL PREPARATIONS > R01A DECONGESTANTS AND OTHER NASAL PREPARATIONS FOR TOPICAL USE > R01AC Antiallergic agents, excl. corticosteroids > R01AC06 Thonzylamine
Anatomical Therapeutic Chemical (ATC) classification > R RESPIRATORY SYSTEM > R06 ANTIHISTAMINES FOR SYSTEMIC USE > R06A ANTIHISTAMINES FOR SYSTEMIC USE > R06AC Substituted ethylene diamines > R06AC06 Thonzylamine
Risk category of Japanese OTC drugs > Second-class OTC drugs > Inorganic and organic chemicals > Thonzylamine
Drug groups > Anti-allergic agent > DG01557  Histamine receptor antagonist > DG01482  Histamine receptor H1 antagonist > DG00381  Thonzylamine
Target-based classification of drugs > G Protein-coupled receptors > Rhodopsin family > Histamine > HRH1

Comment:
Phenbenzamine derivative
ATC code: D04AA01 R01AC06 R06AC06
Chemical structure group: DG00381

Cross-references:
CAS: 91-85-0
PubChem: 96025271
LigandBox: D08587
J-GLOBAL: J4.646I
